Pathway: protoporphyrin-IX biosynthesis
Organism: Rickettsia typhi (strain ATCC VR-144 / Wilmington)

Class: Porphyrin-containing compound metabolism

Sub-pathway: 5-aminolevulinate from glycine
Step 1 of 1: 5-aminolevulinate synthase, gene hemA (RT0829), UniProt Q68VS3, EC 2.3.1.37
  succinyl-CoA + glycine + H(+) = 5-aminolevulinate + CO2 + CoA [RHEA:12921]
  Cofactors: pyridoxal 5'-phosphate

Sub-pathway: coproporphyrinogen-III from 5-aminolevulinate
Step 2 of 4: Porphobilinogen deaminase, gene hemC (RT0453), UniProt Q68WR3, EC 2.5.1.61
  4 porphobilinogen + H2O = hydroxymethylbilane + 4 NH4(+) [RHEA:13185]
  Cofactors: dipyrromethane
  Function: Tetrapolymerization of the monopyrrole PBG into the hydroxymethylbilane pre-uroporphyrinogen in several discrete steps.
  Evidence for the pathway: by sequence model
Step 4 of 4: Uroporphyrinogen decarboxylase, gene hemE (RT0877), UniProt Q68VM8, EC 4.1.1.37
  uroporphyrinogen III + 4 H(+) = coproporphyrinogen III + 4 CO2 [RHEA:19865]
  Location: Cytoplasm
  Evidence for the pathway: by sequence model

Sub-pathway: protoporphyrinogen-IX from coproporphyrinogen-III (O2 route)
Step 1 of 1: Oxygen-dependent coproporphyrinogen-III oxidase, gene hemF (RT0874), UniProt Q68VN1, EC 1.3.3.3
  coproporphyrinogen III + O2 + 2 H(+) = protoporphyrinogen IX + 2 CO2 + 2 H2O [RHEA:18257]
  Cofactors: a divalent metal cation
  Location: Cytoplasm
  Function: Involved in the heme biosynthesis. Catalyzes the aerobic oxidative decarboxylation of propionate groups of rings A and B of coproporphyrinogen-III to yield the vinyl groups in protoporphyrinogen-IX.
  Evidence for the pathway: by sequence model
